cyanide degradation

Source: MetaCyc pathway diagram

Identifier: P401-PWY

Processes:
1. hydrogen cyanide + cys <=> hydrogen sulfide + H+ + 3-cyano-L-alanine
   catalysed by: β-cyano-L-alanine synthase (needs or is activated by PLP) (inhibited by benzoate, carboxymethoxylamine, O-acetyl-L-serine, sodium tetrahydridoborate, met, 3-cyano-L-alanine, EDTA); β-cyano-L-alanine synthase [mitochondrion]; β-cyanoalanine synthase; β-cyano-L-alanine synthase (needs or is activated by PLP [mitochondrion]) (inhibited by hydroxylamine [mitochondrion], sodium tetrahydridoborate [mitochondrion])
